clavulanate biosynthesis

Organisms with evidence: Streptomyces clavuligerus
Source: MetaCyc
The source copy stores no step order; order and directions below are inferred from shared metabolites.

Identifier: PWY-5679
Synonyms: clavulanic acid biosynthesis
Pathway class: Antibiotic Biosynthesis
Expected taxonomic range: Actinobacteria

Reactions in order:
1. D-glyceraldehyde 3-phosphate + L-arginine => L-N2-(2-carboxyethyl)arginine + phosphate + 2 H+ (EC 2.5.1.66; 2.5.1.66-RXN)
   enzyme: N2-(2-carboxyethyl)arginine synthase [Streptomyces clavuligerus], encoded by ceaS (Q9LCV9); cofactors: Mg2+, thiamine diphosphate
2. L-N2-(2-carboxyethyl)arginine + ATP => deoxyamidinoproclavaminate + AMP + diphosphate (EC 6.3.3.4; 6.3.3.4-RXN)
   enzyme: β-lactam synthetase [Streptomyces clavuligerus], encoded by bls (P0DJQ7); inhibited by deoxyamidinoproclavaminate, diphosphate
3. deoxyamidinoproclavaminate + 2-oxoglutarate + oxygen => amidinoproclavaminate + succinate + CO2 (EC 1.14.11.21; 1.14.11.21-RXN)
   enzyme: deoxyamidinoproclavaminate,2-oxoglutarate:oxygen oxidoreductase(3-hydroxylating) [Streptomyces clavuligerus], encoded by cas2 (Q05582)
4. amidinoproclavaminate + H2O => proclavaminate + urea (EC 3.5.3.22; 3.5.3.22-RXN)
   enzyme: proclavaminate amidino hydrolase [Streptomyces clavuligerus], encoded by pah (P0DJQ3)
5. proclavaminate + 2-oxoglutarate + oxygen => dihydroclavaminate + CO2 + H2O + succinate (EC 1.14.11.21; RXN-6266)
   enzyme: proclavaminate,2-oxoglutarate:oxygen oxidoreductase (cyclyzing) [Streptomyces clavuligerus], encoded by cas2 (Q05582)
6. dihydroclavaminate + 2-oxoglutarate + oxygen => clavaminate + CO2 + H2O + succinate (EC 1.14.11.21; RXN-6267)
   enzyme: dihydroclavaminate,2-oxoglutarate:oxygen oxidoreductase(desaturating) [Streptomyces clavuligerus], encoded by cas2 (Q05582)
7. ATP + glycine + clavaminate => N-glycylclavaminate + ADP + phosphate + H+ (EC 6.3.1.-; RXN-22223)
   enzyme: clavaminate-glycine ligase, gene not recorded
8. acetyl-CoA + N-glycylclavaminate => N-acetylglycylclavaminate + coenzyme A + H+ (EC 2.3.1.-; RXN-22224)
   no enzyme is linked to this step in the database
9. N-acetylglycylclavaminate => clavaldehyde (RXN-8892)
   no enzyme is linked to this step in the database
10. H+ + clavaldehyde + NADPH <=> clavulanate + NADP+ (RXN-8893)
   enzyme: clavulanate dehydrogenase [Streptomyces clavuligerus], encoded by cad (Q9LCV7)

Genes (5): ceaS, bls, cas2, pah, cad
